Regulator: KDM4C (lysine demethylase 4C)
Species: Homo sapiens
Database: CollecTRI2
Regulator class: transcription cofactor
Content: signed links from curated resources and from text mining of abstracts (ExTRI2); counts in brackets are statements of an increase or a decrease

Activated targets (48):
- PDK1 (pyruvate dehydrogenase kinase 1): ExTRI2 (2 up, 0 down); PMID 23129632, 31766290
- SLC2A1 (solute carrier family 2 member 1): ExTRI2; PMID 23129632
- CCNE1 (cyclin E1): ExTRI2; PMID 31270335
- CCND1 (cyclin D1): ExTRI2; PMID 24936217
- MYOD1 (myogenic differentiation 1): ExTRI2 (3 up, 0 down); PMID 26149774
- NANOG (Nanog homeobox): ExTRI2 (2 up, 0 down); PMID 17938240, 19696013, 25220908
- LOXL2 (lysyl oxidase like 2): ExTRI2; PMID 23129632
- KLF4 (KLF transcription factor 4): ExTRI2; PMID 19696013, 25220908
- BCL2 (BCL2 apoptosis regulator): ExTRI2; PMID 24936217
- NOTCH1 (notch receptor 1): ExTRI2 (2 up, 0 down); PMID 31031809, 33649841
- NCAPD2 (non-SMC condensin I complex subunit D2): ExTRI2; PMID 31704649
- IL5RA (interleukin 5 receptor subunit alpha): ExTRI2; PMID 35468881
- HMGA2 (high mobility group AT-hook 2): ExTRI2; PMID 35871166
- AR (androgen receptor): ExTRI2; PMID 31766290, 17277772
- KDM8 (lysine demethylase 8 (putative)): ExTRI2; PMID 31766290
- L1CAM (L1 cell adhesion molecule): ExTRI2; PMID 23129632
- KRT8 (keratin 8): ExTRI2; PMID 35886932
- STAT3 (signal transducer and activator of transcription 3): ExTRI2 (2 up, 0 down); PMID 36628291, 32195022
- KDR (kinase insert domain receptor): ExTRI2 (2 up, 0 down); PMID 26120059
- SOX2 (SRY-box transcription factor 2): ExTRI2 (3 up, 0 down); PMID 27742014, 27978997, 25220908, 19696013
- BNIP3 (BCL2 interacting protein 3): ExTRI2; PMID 23129632
- JAG1 (jagged canonical Notch ligand 1): ExTRI2, TRRUST, SIGNOR (6 up, 0 down); PMID 23698634
- NCOA2 (nuclear receptor coactivator 2): ExTRI2; PMID 26766589
- SHC1 (SHC adaptor protein 1): ExTRI2; PMID 29077881
- MTOR (mechanistic target of rapamycin kinase): ExTRI2; PMID 31766290
- HIF1A (hypoxia inducible factor 1 subunit alpha): ExTRI2; PMID 36174675
- HES1 (hes family bHLH transcription factor 1): ExTRI2; PMID 32972441
- FGF2 (fibroblast growth factor 2): ExTRI2 (2 up, 0 down); PMID 25636512
- POU5F1 (POU class 5 homeobox 1): ExTRI2; PMID 32908544, 19696013
- MYC (MYC proto-oncogene, bHLH transcription factor): ExTRI2 (6 up, 0 down); PMID 33462212, 31766290, 19696013, 21156283, 25220908, 31415216
- FOSL1 (FOS like 1, AP-1 transcription factor subunit): ExTRI2; PMID 24936217
- XBP1 (X-box binding protein 1): ExTRI2; PMID 35883846
- MDM2 (MDM2 proto-oncogene): ExTRI2 (5 up, 0 down); PMID 19732750, 35468881, 25220908, 24394434
- KMT2A (lysine methyltransferase 2A): ExTRI2; PMID 26766589
- TGFB2 (transforming growth factor beta 2): ExTRI2 (2 up, 0 down); PMID 33558705
- LDHA (lactate dehydrogenase A): ExTRI2; PMID 23129632
- KAT6A (lysine acetyltransferase 6A): ExTRI2; PMID 26766589
- PTGS2 (prostaglandin-endoperoxide synthase 2): ExTRI2; PMID 37161649
- ATF4 (activating transcription factor 4): ExTRI2 (3 up, 0 down); PMID 26774480, 35883846
- CTNNB1 (catenin beta 1): ExTRI2 (3 up, 0 down); PMID 33469678
- CDX2 (caudal type homeobox 2): ExTRI2; PMID 35886932
- TWIST1 (twist family bHLH transcription factor 1): ExTRI2; PMID 37767575
- CUL4A (cullin 4A): ExTRI2; PMID 28236704
- AKT1 (AKT serine/threonine kinase 1): ExTRI2 (3 up, 0 down); PMID 31766290
- MALAT1 (metastasis associated lung adenocarcinoma transcript 1): ExTRI2 (2 up, 0 down); PMID 35046387, 31665047, 35715839
- CD274 (CD274 molecule): ExTRI2; PMID 32483441
- NCAPG2 (non-SMC condensin II complex subunit G2): ExTRI2; PMID 31704649
- CDH5 (cadherin 5): ExTRI2 (2 up, 0 down); PMID 26120059

Repressed targets (11):
- CXCL10 (C-X-C motif chemokine ligand 10): ExTRI2 (0 up, 2 down); PMID 35121645
- CXCL2 (C-X-C motif chemokine ligand 2): ExTRI2 (0 up, 2 down); PMID 37117173
- DCTN6 (dynactin subunit 6): ExTRI2; PMID 28236704
- EHMT2 (euchromatic histone lysine methyltransferase 2): ExTRI2; PMID 34517093
- FBXO42 (F-box protein 42): ExTRI2; PMID 33692332
- H2AX (H2A.X variant histone): SIGNOR (0 up, 3 down); PMID 29207681
- LEO1 (LEO1 component of Paf1/RNA polymerase II complex): ExTRI2; PMID 24686170
- PPARG (peroxisome proliferator activated receptor gamma): ExTRI2 (0 up, 3 down); PMID 21637537, 25220908
- PTEN (phosphatase and tensin homolog): ExTRI2; PMID 31766290
- ROCK2 (Rho associated coiled-coil containing protein kinase 2): ExTRI2; PMID 33692332
- TP53 (tumor protein p53): ExTRI2; PMID 33462212, 28236704

Targets with no sign in the literature, given a positive sign by the database's default rules (8):
- CCND2 (cyclin D2): ExTRI2; PMID 34394903
- DAPK1 (death associated protein kinase 1): ExTRI2; PMID 24394434
- VEGFA (vascular endothelial growth factor A): ExTRI2; PMID 31415216
- CDC6 (cell division cycle 6): ExTRI2; PMID 34265399
- WNT1 (Wnt family member 1): ExTRI2; PMID 31415216
- HMGA1 (high mobility group AT-hook 1): ExTRI2; PMID 31415216
- ALKBH5 (alkB homolog 5, RNA demethylase): ExTRI2; PMID 32402251
- PPP2CA (protein phosphatase 2 catalytic subunit alpha): ExTRI2; PMID 36804120
